Reaction catalysed:
- glucuronate acceptor + UDP-alpha-D-glucuronate = acceptor beta-D-glucuronoside + UDP + H(+)
Rhea reactions: glucuronate acceptor + UDP-alpha-D-glucuronate = acceptor beta-D-glucuronoside + UDP + H(+) (RHEA:21032)
Cofactors recorded on its proteins: Mn(2+) (1)
Pathways recorded on its proteins:
- Sphingolipid metabolism (1)

Swiss-Prot proteins (69 in 13 organisms):
- Arabidopsis thaliana (Mouse-ear cress): IPUT1 (Q8GWB7)
- Caenorhabditis briggsae: ugt-47 (A8WLF6)
- Caenorhabditis elegans: ugt-46 (Q10941), ugt-47 (Q21706), ugt-48 (Q18081), ugt-50 (Q22295), ugt-55 (Q22180), ugt-56 (Q22181), ugt-58 (Q20086), ugt-60 (P34317)
- Canis lupus familiaris (Dog) (Canis familiaris): UGT2B31 (Q6K1J1)
- Cavia porcellus (Guinea pig): UGT2A3 (Q9R110)
- Homo sapiens (Human): UGT1A10 (Q9HAW8), UGT1A1 (P22309), UGT1A3 (P35503), UGT1A4 (P22310), UGT1A5 (P35504), UGT1A6 (P19224), UGT1A7 (Q9HAW7), UGT1A8 (Q9HAW9), UGT1A9 (O60656), UGT2A1 (P0DTE4), UGT2A2 (P0DTE5), UGT2A3 (Q6UWM9), UGT2B4 (P06133), UGT2B7 (P16662), UGT2B10 (P36537), UGT2B11 (O75310), UGT2B15 (P54855), UGT2B17 (O75795), UGT2B28 (Q9BY64)
- Macaca fascicularis (Crab-eating macaque) (Cynomolgus monkey): UGT2B9 (O02663), UGT2B18 (O97951), UGT2B19 (Q9XT55), UGT2B20 (O77649), UGT2B23 (Q9TSL6), UGT2B30 (Q8WN97)
- Macaca mulatta (Rhesus macaque): UGT2B33 (Q9GLD9)
- Mus musculus (Mouse): Ugt1a1 (Q63886), Ugt1a2 (P70691), Ugt1a6 (Q64435), Ugt1a7 (Q6ZQM8), Ugt1a9 (Q62452), Ugt2a1 (Q80X89), Ugt2a2 (Q6PDD0), Ugt2a3 (Q8BWQ1), Ugt2b17 (P17717)
- Oryctolagus cuniculus (Rabbit): Ugt1a4 (Q28612), UGT1 (Q28611), UGT2C1 (P36514), UGT2B13 (P36512), UGT2B14 (P36513), UGT2B16 (O19103)
- Pleuronectes platessa (European plaice): ugt3 (Q91280)
- Pongo abelii (Sumatran orangutan) (Pongo pygmaeus abelii): UGT2A3 (Q5RFJ3)
- Rattus norvegicus (Rat): Ugt1a1 (Q64550), Ugt1a2 (P20720), Ugt1a3 (Q64637), Ugt1a5 (Q64638), Ugt1a6 (P08430), Ugt1a7 (Q64633), Ugt1a8 (Q64634), Ugt2a1 (P36510), Ugt2b1 (P09875), Ugt2b (P08541), Ugt2b7 (Q62789), Ugt2b15 (P36511), Ugt2b17 (P08542), Ugt2b37 (P19488)

This is EC 2.4.1.17, glucuronosyltransferase.
Other names: 17beta-hydroxysteroid UDP-glucuronosyltransferase; 17-OH steroid UDPGT; 1-naphthol glucuronyltransferase; 1-naphthol-UDP-glucuronosyltransferase; 3alpha-hydroxysteroid UDP-glucuronosyltransferase; 3-OH androgenic UDPGT; 4-hydroxybiphenyl UDP-glucuronosyltransferase; 4-methylumbelliferone UDP-glucuronosyltransferase; 4-nitrophenol UDP-glucuronyltransferase; 4-nitrophenol UDPGT; bilirubin glucuronyltransferase; bilirubin monoglucuronide glucuronyltransferase; bilirubin UDP-glucuronosyltransferase; bilirubin UDPGT; bilirubin uridine diphosphoglucuronyltransferase; ciramadol UDP-glucuronyltransferase; estriol UDPglucuronosyltransferase; estrone UDPglucuronosyltransferase; GT; morphine glucuronyltransferase; phenyl-UDP-glucuronosyltransferase; p-hydroxybiphenyl UDP glucuronyltransferase; p-nitrophenol UDP-glucuronosyltransferase; p-nitrophenol UDP-glucuronyltransferase; p-nitrophenylglucuronosyltransferase; PNP-UDPGT; p-phenylphenol glucuronyltransferase; UDPGA-glucuronyltransferase; UDPGA transferase; UDP-glucuronate-4-hydroxybiphenyl glucuronosyltransferase; UDPglucuronate beta-D-glucuronosyltransferase (acceptor-unspecific); UDP-glucuronate-bilirubin glucuronyltransferase; UDP glucuronate-estradiol-glucuronosyltransferase; UDP glucuronate-estriol glucuronosyltransferase; UDP glucuronic acid transferase; UDP-glucuronosyltransferase; UDP glucuronyltransferase; UDP-glucuronyltransferase; UDPGT; uridine 5'-diphosphoglucuronyltransferase; uridine diphosphate glucuronyltransferase; uridine diphosphoglucuronate-1,2-diacylglycerol glucuronosyltransferase; uridine diphosphoglucuronate-4-hydroxybiphenyl glucuronosyltransferase; uridine diphosphoglucuronate-bilirubin glucuronoside glucuronosyltransferase; uridine diphosphoglucuronate-bilirubin glucuronosyltransferase; uridine diphosphoglucuronate-estradiol glucuronosyltransferase; uridine diphosphoglucuronate-estriol 16alpha-glucuronosyltransferase; uridine diphosphoglucuronate-estriol glucuronosyltransferase; uridine diphosphoglucuronosyltransferase; uridine diphosphoglucuronyltransferase
Class: Transferases (EC 2.-.-.-) > Glycosyltransferases (EC 2.4.-.-) > Hexosyltransferases (EC 2.4.1.-)
Comments:
- Family of enzymes accepting a wide range of substrates, including phenols, alcohols, amines and fatty acids.
- Formerly EC 2.4.1.42, EC 2.4.1.59, EC 2.4.1.61, EC 2.4.1.76, EC 2.4.1.77, EC 2.4.1.84, EC 2.4.1.107 and EC 2.4.1.108.
